TCEA1: pathway-derived functional interactions
Reactome functional interaction network. Organism: Homo sapiens.

- TCEA1 is acted on by [activation, same complex, shared input] ELL.
- TCEA1 is acted on by [catalysis] LIG1, LIG3, XRCC1.
- TCEA1 is acted on by [expression control] SRF, TCF7L2.
- TCEA1 is functionally linked, without direction, to [same complex, shared input] AFF4, AQR, CCNH, CCNK, CCNT1, CCNT2, CDC73, CDK12, CDK7, CDK9, CTDP1, CTR9, CUL4A, CUL4B, DDB1, EAF1, EAF2, ELOA, ELOA2, ELOB, ELOC, ERCC1, ERCC2, ERCC3, ERCC4, ERCC5, ERCC6, ERCC8, GTF2F1, GTF2F2, GTF2H1, GTF2H2, GTF2H3, GTF2H4, GTF2H5, ISY1, IWS1, LEO1, MLLT1, MLLT3, MNAT1, NELFA, NELFB, NELFCD, NELFE, PAF1, PCNA, POLD1, POLD2, POLD3, POLD4, POLK, POLR2A, POLR2B, POLR2C, POLR2D, POLR2E, POLR2F, POLR2G, POLR2H, POLR2I, POLR2J, POLR2K, POLR2L, PPIE, PRPF19, RBX1, RFC1, RFC2, RFC3, RFC4, RFC5, RPA1, RPA2, RPA3, RPS27A, RTF1, SKIC8, SSRP1, SUPT16H, SUPT4H1, SUPT5H, SUPT6H, UBA52, UBB, UBC, USP7, UVSSA, XAB2, XPA, ZNF830.